Reaction: p-coumaroyl-CoA:malonyl-CoA C-coumaroyltransferase (decarboxylating)
KEGG reaction R08805

## Equation
p-Coumaroyl-CoA + Malonyl-CoA <=> p-Coumaroyl-diketide-CoA + CoA + CO2

## Compounds
- CoA (C00010, C21H36N7O16P3S)
- CO2 (C00011, CO2)
- Malonyl-CoA (C00083, C24H38N7O19P3S)
- p-Coumaroyl-CoA (C00223, C30H42N7O18P3S)
- p-Coumaroyl-diketide-CoA (C17740, C32H44N7O19P3S)

## Substrate-product pairs
- CoA / p-Coumaroyl-CoA (RC00004)
- p-Coumaroyl-CoA / p-Coumaroyl-diketide-CoA (RC02955)

## Pathways
- Stilbenoid, diarylheptanoid and gingerol biosynthesis (map00945)
- Biosynthesis of secondary metabolites (map01110)

## Enzymes
- phenylpropanoylacetyl-CoA synthase (EC 2.3.1.218)

## Orthologs
- phenylpropanoylacetyl-CoA synthase (DCS, K13233)

## Comment
- diketide-CoA synthase (DCS)

## Cross-references
- RHEA: 22503
